A drug group

Class
- Antibacterial
- DG01550  Quinolone
- DG01549  Fluoroquinolone
- Metabolizing enzyme inhibitor
- DG01634  CYP1A2 inhibitor

The drug group described above: Ciprofloxacin
KEGG drug group DG00617

Members
- D00186  Ciprofloxacin (JP18/USP/INN)  <JP/US>
- D02216  Ciprofloxacin hydrochloride (USP); Ciprofloxacin hydrochloride hydrate (JP18)  <JP/US>
- D07702  Ciprofloxacin lactate
- D10822  Ciprofloxacin hydrate (JAN)

Comment
- ATC code: J01MA02 S01AE03 S02AA15 S03AA07
